ABH and Lewis epitopes biosynthesis from type 1 precursor disaccharide
Source: HumanCyc, through Pathway Commons. Organism: Homo sapiens.
The pairs below are inferred automatically from reactions and complexes. Any citations are for those, not for the pair itself.

Relations between its molecules:
ABO catalyses a step that precedes the step catalysed by FUT3 [PMID 1977660, 2121736, 11421346, 12198488, 12424536, 12493760].
B3GALT1 catalyses a step that precedes the step catalysed by FUT2 [PMID 804484, 6588382, 7876235, 7912436, 9219535, 9299444 and 3 more]; FUT3 [PMID 1977660, 8240337, 9582303, 10212226, 12222957]; ST3GAL3 [PMID 8333853, 9582303, 10212226, 12222957].
B3GALT5 catalyses a step that precedes the step catalysed by FUT2 [PMID 804484, 3349045, 6588382, 7876235, 7912436, 9219535 and 7 more]; FUT3 [PMID 1977660, 3349045, 8240337, 9582303, 10212226, 12222957 and 1 more]; ST3GAL3 [PMID 3349045, 8333853, 9582303, 10212226, 12222957, 35508452].
FUT2 catalyses a step that precedes the step catalysed by ABO [PMID 2121736, 6588382, 7876235]; FUT3 [PMID 1977660, 6588382, 7876235, 8240337, 35508452].
ST3GAL3 catalyses a step that precedes the step catalysed by FUT3 [PMID 1520296, 1740457, 1977660, 8207002, 8288606, 8333853 and 6 more].
GDP-beta-L-fucose(2-) is consumed under control of FUT2 [PMID 804484, 2118655, 6588382, 7876235, 7912436, 9219535 and 3 more]; FUT3 [PMID 1520296, 1740457, 1977660, 7650030, 8207002, 8240337 and 5 more].
CMP-N-acetyl-beta-neuraminate(2-) is consumed under control of ST3GAL3 [PMID 1606358, 8288606, 8333853, 8611500, 8920913, 9822625 and 13 more].
N-acetyl-beta-D-glucosaminide is consumed under control of B3GALT1 [PMID 9582303]; B3GALT5 [PMID 3349045].
UDP-alpha-D-galactose(2-) is consumed under control of B3GALT1 [PMID 9582303, 10212226, 12222957]; B3GALT5 [PMID 3349045, 9582303, 10212226, 10837462, 12222957].
UDP-N-acetyl-alpha-D-galactosamine(2-) is consumed under control of ABO [PMID 2121736].
beta-D-galactosyl-(1->3)-N-acetyl-beta-D-glucosaminyl group is consumed under control of FUT2 [PMID 6588382, 7876235]; FUT3 [PMID 1977660, 8240337]; ST3GAL3 [PMID 8333853].
GDP-beta-L-fucose(2-) is used to produce beta-D-galactosyl-(1->3)-[alpha-L-fucosyl-(1->4)]-N-acetyl-D-glucosaminyl group [PMID 7650030].
CMP-N-acetyl-beta-neuraminate(2-) is used to produce cytidine 5'-monophosphate(2-) [PMID 2373995, 7559389, 7901202, 8027041, 8288606, 8333853 and 36 more].
N-acetyl-beta-D-glucosaminide is used to produce UDP(3-), beta-D-galactosyl-(1->3)-N-acetyl-beta-D-glucosaminyl group.
UDP-alpha-D-galactose(2-) is used to produce UDP(3-) [PMID 806951, 1714903, 2333095, 6156677, 7072193, 8631849 and 31 more]; beta-D-galactosyl-(1->3)-N-acetyl-beta-D-glucosaminyl group.
UDP-N-acetyl-alpha-D-galactosamine(2-) is used to produce UDP(3-).
beta-D-galactosyl-(1->3)-N-acetyl-beta-D-glucosaminyl group is used to produce beta-D-galactosyl-(1->3)-[alpha-L-fucosyl-(1->4)]-N-acetyl-D-glucosaminyl group, cytidine 5'-monophosphate(2-).
ABO controls production of UDP(3-) [PMID 2121736, 2333095, 8631849, 10092863, 11421346, 12198488 and 2 more].
B3GALT1 controls production of UDP(3-) [PMID 9582303, 10212226, 12222957]; beta-D-galactosyl-(1->3)-N-acetyl-beta-D-glucosaminyl group [PMID 9582303].
B3GALT5 controls production of UDP(3-) [PMID 3349045, 9582303, 10212226, 10837462, 12222957]; beta-D-galactosyl-(1->3)-N-acetyl-beta-D-glucosaminyl group [PMID 3349045].
FUT3 controls production of beta-D-galactosyl-(1->3)-[alpha-L-fucosyl-(1->4)]-N-acetyl-D-glucosaminyl group [PMID 1977660, 7650030, 8240337].
ST3GAL3 controls production of cytidine 5'-monophosphate(2-) [PMID 1606358, 8288606, 8333853, 8611500, 8920913, 9822625 and 9 more].
Each of GDP-beta-L-fucose(2-), CMP-N-acetyl-beta-neuraminate(2-) reacts with beta-D-galactosyl-(1->3)-N-acetyl-beta-D-glucosaminyl group.
N-acetyl-beta-D-glucosaminide reacts with UDP-alpha-D-galactose(2-).

Genes (6): ABO, B3GALT1, B3GALT5, FUT2, FUT3, ST3GAL3
Small molecules (9): CMP-N-acetyl-beta-neuraminate(2-); GDP-beta-L-fucose(2-); N-acetyl-beta-D-glucosaminide; UDP(3-); UDP-N-acetyl-alpha-D-galactosamine(2-); UDP-alpha-D-galactose(2-); beta-D-galactosyl-(1->3)-N-acetyl-beta-D-glucosaminyl group; beta-D-galactosyl-(1->3)-[alpha-L-fucosyl-(1->4)]-N-acetyl-D-glucosaminyl group; cytidine 5'-monophosphate(2-)